Clofibrate
Sus scrofa, Comparative Toxicogenomics Database, MeSH D002994

Clofibrate results in increased expression of mRNA:
- ACOX1, CPT1A, CTSB, SLC5A5, TPO, TSHR (PMID 16896063)
- BAX, CAT, JUN, MYC, SOD1 (PMID 17437637)
- ACO1, FABP1, HMGCS2, SCD (PMID 17363680)

Clofibrate results in decreased expression of mRNA:
- ALB, DIO2, THRA, TTR (PMID 16896063)
- BCL2L1, GPX1, TNF (PMID 17437637)

Clofibrate results in increased expression of protein:
- NOS3, PPARA (PMID 17105827)

Clofibrate results in decreased expression of protein:
- EDN1 (PMID 17105827)

Clofibrate results in increased expression of:
- PPARA (PMID 20568414)

Interactions in context:
- Clofibrate inhibits the reaction [AGT protein modified form results in increased expression of EDN1 protein] (PMID 17105827)
- Clofibrate inhibits the reaction [KNG1 protein modified form results in increased expression of EDN1 protein] (PMID 17105827)
- Clofibrate inhibits the reaction [Tetradecanoylphorbol Acetate results in increased expression of EDN1 protein] (PMID 17105827)
- Nitric Oxide deficiency inhibits the reaction [Clofibrate results in decreased expression of EDN1 protein] (PMID 17105827)
- calphostin C inhibits the reaction [Clofibrate results in increased expression of NOS3 protein] (PMID 17105827)
- calphostin C inhibits the reaction [Clofibrate results in increased expression of PPARA] (PMID 20568414)
- calphostin C inhibits the reaction [Clofibrate results in increased expression of PPARA protein] (PMID 17105827)
- Tetradecanoylphorbol Acetate inhibits the reaction [Clofibrate results in increased expression of PPARA] (PMID 20568414)

Effects on cell and tissue processes:
- Clofibrate results in increased apoptotic process, in Liver (PMID 17437637)
- Clofibrate results in increased regulation of organ growth, in Liver (PMID 17437637)
- [Clofibrate results in increased regulation of organ growth] which results in decreased abundance of Hydrogen Peroxide, in Liver (PMID 17437637)
